Candidate Homo sapiens genes, from OCR of the figure and alias matching: MAPK13, CAMK2B, MAPK11, MAPK8, NOS3, MAPK14, MAPK1, DDAH1, MAPK10, MAPK9, MAPK12, MAPK3

Caption: Plasma ADMA level is controlled by DDAH. In CKD, ADMA level is elevated which stops the production of CAMKII (via MAPK pathway), eNOS and NO. Elevated levels of ADMA inhibit Nitric oxide (NO) synthesis and therefore impair endothelial function and thus promote kidney impairment. MAPK (Mitogen activated protein kinase); DDAH (NG, NG-dimethylarginine dimethylaminohydrolase); PRMT (protein methyltransferase); eNOS (endothelial nitric oxide synthase).
Paper: Role of kidney biomarkers of chronic kidney disease: An update. Zeba Khan, et al. Saudi J Biol Sci. 2014 Sep;21(4):294-299. PMC4150227, F1
Pathway figure: Plasma ADMA level is controlled by DDAH
